MNXR146719: Peroxyureidoacrylate hydrolase

Reaction: H(+) + (Z)-3-aminoperacrylic acid + carbamate = (Z)-3-ureidoacrylate peracid + H2O
Mass and charge balanced.
Compounds:
- H(+) (MNXM1; mnx:PROTON), H, charge 1, SMILES [H+]
- (Z)-3-aminoperacrylic acid (MNXM3415; chebi:59892), C3H5NO3, charge 0, SMILES N/C=C\C(=O)OO
- carbamate (MNXM742; chebi:13941), CH2NO2, charge -1, SMILES [H]N([H])C(=O)[O-]
- (Z)-3-ureidoacrylate peracid (MNXM2304; chebi:59889), C4H6N2O4, charge 0, SMILES NC(=O)N/C=C\C(=O)OO
- H2O (WATER; mnx:WATER), H2O, charge 0, SMILES [H]O[H]
EC numbers: 3.5.1.-; 3.5.1.110 (ureidoacrylate amidohydrolase)

The same reaction in each source database:
- BiGG URACPAH (Peroxyureidoacrylate hydrolase): Carbamate + H+ + Peroxyaminoacrylate = H2O H2O + Ureidoacrylate peracid
- KEGG R09947 ((Z)-3-ureidoacrylate-peracid amidohydrolase): (Z)-3-Ureidoacrylate peracid + H2O <=> (Z)-3-Peroxyaminoacrylate + Carbamate
- ModelSEED rxn16794 ((Z)-3-ureidoacrylate-peracid amidohydrolase; R09947; peroxyureidoacrylate/ureidoacrylate amidohydrolase): H2O + (Z)-3-Ureidoacrylate peracid = H+ + Carbamate + (Z)-3-Peroxyaminoacrylate
